Candidate Homo sapiens genes, from OCR of the figure and alias matching: MAPKAP1, CHEK1, BUB1B

Caption: Model depicting the relay of osmotic and oxidative stress signals to the Hog1 MAPK in C. albicans. Oxidative stress signaling to Hog1 requires the Ssk1 response regulator (), the Ssk2 MAPKKK (this study), and the Pbs2 MAPKK (). However, which histidine kinase(s) regulates Ssk1 in response to oxidative stress is unclear (; ). Although the relay of osmotic stress signals to Hog1 also requires Ssk2 (this study) and Pbs2 (), Hog1 is activated in response to osmotic stress in ssk1 mutant cells (). This, together with the finding that the Sho1–Ste11 pathway does not transmit osmotic stress signals to the Pbs2 MAPKK (; this study) indicates the presence of a novel osmotic-stress signaling pathway in C. albicans. Such a pathway may function in parallel with the Ssk1 response regulator to relay osmotic stress signals to Hog1.
Paper: A Single MAPKKK Regulates the Hog1 MAPK Pathway in the Pathogenic Fungus Candida albicans. Jill Cheetham, et al. Mol Biol Cell. 2007 Nov;18(11):4603-4614. PMC2043575, Figure 8
Pathway figure: Model depicting the relay of osmotic and oxidative stress signals to the Hog1 MAPK in C
